Caption: Regulation of Rac activity by FAK paxillin. (A) FAK/p130cas stimulates Rac activation, whereas FAK/paxillin may inhibit Rac activity. This may occur via direct targeting of Rac by FAK/paxillin-associated regulators of Rac (1). Alternatively, FAK/paxillin signaling may interfere via crosstalk with a distinct signaling pathway (X) that promotes Rac activation (2). (B) In this schematic of the edge of a cell, peripheral Rac activity is low (red), whereas nonperipheral Rac activity is high (green). At the periphery, FAK/paxillin may function to reduce Rac activity. This could be achieved by discrete relocalization of FAK/paxillin or spatially dependent modulation of the Rac-inhibiting activity of FAK/paxillin. (C) In this schematic of two cells in contact, FAK/paxillin signaling and N-cadherin signaling may both contribute to the reduced levels of active Rac near cell–cell junctions.
Paper: FAK and paxillin. Michael D. Schaller. J Cell Biol. 2004 Jul 19;166(2):157-159. PMC2172300, Figure 1
Pathway figure: Regulation of Rac activity by FAK paxillin
